N-acetyl-N-formyl-5-methoxykynurenamine
Rattus norvegicus, Comparative Toxicogenomics Database, MeSH C041550

Interactions in context:
- N-acetyl-N-formyl-5-methoxykynurenamine inhibits the reaction [Streptozocin results in increased phosphorylation of MAPT protein] (PMID 31833155)

Effects on cell and tissue processes:
- N-acetyl-N-formyl-5-methoxykynurenamine inhibits the reaction [Streptozocin results in decreased glutathione peroxidase activity], in Brain (PMID 31833155)
- N-acetyl-N-formyl-5-methoxykynurenamine inhibits the reaction [[Streptozocin affects lipid catabolic process] which results in increased abundance of Malondialdehyde], in Brain (PMID 31833155)
- N-acetyl-N-formyl-5-methoxykynurenamine inhibits the reaction [Streptozocin results in decreased memory], in Brain (PMID 31833155)
- N-acetyl-N-formyl-5-methoxykynurenamine inhibits the reaction [Streptozocin results in decreased superoxide dismutase activity], in Brain (PMID 31833155)
